Text mining of the figure suggests these Homo sapiens genes: ATG5, ATG7, GSK3B, NCOA4, IREB2, GPX4, STEAP3, TF, GCH1, SLC7A11, SIRT3, KDM3B

Caption: Regulatory mechanisms of ferroptosis. Lipid peroxidation leads to ferroptosis. The regulation of lipid peroxidation is related to the following regulation pathways. (1) System Xc–-CSH-GPX4 pathway, P53-SLC7A11-GPX4 pathway, (2) Akt-Nrf2-GPX4 pathway, GSK3β-NRF2-GPX4 pathway, Se/Zn/Co-GPX4 pathway, (3) Autophagy-dependent ferroptosis: NCOA4-induced ferritinophagy (ferritin is degraded by autophagy), (4) Iron metabolism: p62-Keap1-NRF2-Fe2+regulatory pathway, IREB2-ferritin-Fe2+regulatory pathway. In addition, Fe3+ binds to plasma TF to transport iron to all organs, TF delivers iron into cells by binding to TFR1, and Fe3+ is released from TF. Fe3+ is reduced to Fe2+ by STEAP3, (5) FSP1-CoQ10 pathway: the FSP1-CoQ10 pathway directly regulates lipid peroxidation independent of GPX4.
Paper: Iron Metabolism and Ferroptosis in Epilepsy. Shuang Chen, et al. Front Neurosci. 2020;14:601193. PMC7793792, F1
Pathway figure: Regulatory mechanisms of ferroptosis
